Pathway: sphingolipid metabolism
Organism: Xenopus laevis (African clawed frog)

Class: Lipid metabolism

Member: Serine palmitoyltransferase small subunit A-A, gene sptssa-a, UniProt Q66J44
  Location: Endoplasmic reticulum membrane; Multi-pass membrane protein
  Function: Component of the serine palmitoyltransferase multisubunit enzyme (SPT) that catalyzes the initial and rate-limiting step in sphingolipid biosynthesis by condensing L-serine and activated acyl-CoA (most commonly palmitoyl-CoA) to form long-chain bases. The SPT complex is composed of SPTLC1, SPTLC2 or SPTLC3 and SPTSSA or SPTSSB. Within this complex, the heterodimer consisting of SPTLC1 and SPTLC2/SPTLC3 forms the catalytic core. Within the SPT complex, SPTSSA stimulates the catalytic activity and plays a role in substrate specificity, which depends upon the overall complex composition. The SPTLC1-SPTLC2-SPTSSA complex shows a strong preference for C16-CoA substrate, while the SPTLC1-SPTLC3-SPTSSA isozyme uses both C14-CoA and C16-CoA as substrates, with a slight preference for C14-CoA. Independently of its action as a SPT component, may be involved in MBOAT7 localization to mitochondria-associated membranes, a membrane bridge between the endoplasmic reticulum and mitochondria, may hence affect MBOAT7-catalyzed incorporation of arachidonic acid into phosphatidylinositol.
Member: Serine palmitoyltransferase small subunit A-B, gene sptssa-b, UniProt Q6GPZ5
  Location: Endoplasmic reticulum membrane; Multi-pass membrane protein
  Function: Component of the serine palmitoyltransferase multisubunit enzyme (SPT) that catalyzes the initial and rate-limiting step in sphingolipid biosynthesis by condensing L-serine and activated acyl-CoA (most commonly palmitoyl-CoA) to form long-chain bases. The SPT complex is composed of SPTLC1, SPTLC2 or SPTLC3 and SPTSSA or SPTSSB. Within this complex, the heterodimer consisting of SPTLC1 and SPTLC2/SPTLC3 forms the catalytic core. Within the SPT complex, SPTSSA stimulates the catalytic activity and plays a role in substrate specificity, which depends upon the overall complex composition. The SPTLC1-SPTLC2-SPTSSA complex shows a strong preference for C16-CoA substrate, while the SPTLC1-SPTLC3-SPTSSA isozyme uses both C14-CoA and C16-CoA as substrates, with a slight preference for C14-CoA. Independently of its action as a SPT component, may be involved in MBOAT7 localization to mitochondria-associated membranes, a membrane bridge between the endoplasmic reticulum and mitochondria, may hence affect MBOAT7-catalyzed incorporation of arachidonic acid into phosphatidylinositol.
Member: Serine palmitoyltransferase small subunit B, gene sptssb, UniProt Q66J05
  Location: Endoplasmic reticulum membrane; Multi-pass membrane protein
  Function: Component of the serine palmitoyltransferase multisubunit enzyme (SPT) that catalyzes the initial and rate-limiting step in sphingolipid biosynthesis by condensing L-serine and activated acyl-CoA (most commonly palmitoyl-CoA) to form long-chain bases. The SPT complex is composed of SPTLC1, SPTLC2 or SPTLC3 and SPTSSA or SPTSSB. Within this complex, the heterodimer consisting of SPTLC1 and SPTLC2/SPTLC3 forms the catalytic core. Within the SPT complex, SPTSSB stimulates the catalytic activity and plays a role in substrate specificity. SPT complexes with this subunit showing a preference for longer acyl-CoAs. The SPTLC1-SPTLC2-SPTSSB complex shows a strong preference for C18-CoA substrate, while the SPTLC1-SPTLC3-SPTSSB isozyme displays an ability to use a broader range of acyl-CoAs, without apparent preference.
Member: Alpha-N-acetylneuraminide alpha-2,8-sialyltransferase, gene st8sia1, UniProt Q6ZXA0, EC 2.4.3.8
  an N-acetyl-alpha-neuraminyl-(2->3)-beta-D-galactosyl derivative + CMP-N-acetyl-beta-neuraminate = an N-acetyl-alpha-neuraminyl-(2->8)-N-acetyl-alpha-neuraminyl-(2->3)-beta-D-galactosyl derivative + CMP + H(+) [RHEA:19313] PMID:17333390, PMID:18095347
  a ganglioside GM3 (d18:1(4E)) + CMP-N-acetyl-beta-neuraminate => a ganglioside GD3 (d18:1(4E)) + CMP + H(+) [RHEA:41760] PMID:17333390, PMID:18095347
  a ganglioside GD3 (d18:1(4E)) + CMP-N-acetyl-beta-neuraminate => a ganglioside GT3 (d18:1(4E)) + CMP + H(+) [RHEA:41764]
  a ganglioside GD1a (d18:1(4E)) + CMP-N-acetyl-beta-neuraminate => a ganglioside GT1a (d18:1(4E)) + CMP + H(+) [RHEA:41768]
  a ganglioside GT1b (d18:1(4E)) + CMP-N-acetyl-beta-neuraminate => a ganglioside GQ1b (d18:1(4E)) + CMP + H(+) [RHEA:41772]
  a ganglioside GM1b (d18:1(4E)) + CMP-N-acetyl-beta-neuraminate => a ganglioside GD1c (d18:1(4E)) + CMP + H(+) [RHEA:47576]
  a ganglioside GD3 + CMP-N-acetyl-beta-neuraminate => a ganglioside GT3 + CMP + H(+) [RHEA:77295]
  [alpha-N-acetylneuraminyl-(2->8)](n)-alpha-N-acetylneuraminyl-(2->8)-alpha-N-acetylneuraminyl-(2->3)-beta-D-galactosyl-(1->4)-beta-D-glucosyl-(1<->1)-ceramide + CMP-N-acetyl-beta-neuraminate => [alpha-N-acetylneuraminyl-(2->8)](n+1)-alpha-N-acetylneuraminyl-(2->8)-alpha-N-acetylneuraminyl-(2->3)-beta-D-galactosyl-(1->4)-beta-D-glucosyl-(1<->1)-ceramide + CMP + H(+) [RHEA:77371]
  Location: Golgi apparatus membrane; Single-pass type II membrane protein
  Function: Catalyzes the addition of sialic acid in alpha 2,8-linkage to the sialic acid moiety of the ganglioside GM3 to form ganglioside GD3; gangliosides are a subfamily of complex glycosphingolipds that contain one or more residues of sialic acid (PubMed:17333390, PubMed:18095347). Glycosphingolipids are required for convergence extension movements during early development (PubMed:18095347). Can catalyze the addition of a second alpha-2,8- sialic acid to GD3 to form GT3 (By similarity). Can use GM1b, GD1a and GT1b as acceptor substrates to synthesize GD1c, GT1a and GQ1b respectively (By similarity).
  Evidence for the pathway: experimental (PMID:18095347)
Member: Ceramide glucosyltransferase-A, gene ugcg-a, UniProt Q8AY29, EC 2.4.1.80
  an N-acylsphing-4-enine + UDP-alpha-D-glucose => a beta-D-glucosyl-(1<->1')-N-acylsphing-4-enine + UDP + H(+) [RHEA:12088] PMID:18095347
  UDP-alpha-D-xylose + an N-acylsphing-4-enine => a beta-D-xylosyl-(1<->1')-N-acylsphing-4-enine + UDP + H(+) [RHEA:70243]
  N-(9Z-octadecenoyl)-sphing-4-enine + UDP-alpha-D-xylose => beta-D-xylosyl-(1<->1')-N-(9Z-octadecenoyl)-sphing-4-enine + UDP + H(+) [RHEA:70247]
  Location: Golgi apparatus membrane; Multi-pass membrane protein
  Function: Participates in the initial step of the glucosylceramide-based glycosphingolipid/GSL synthetic pathway at the cytosolic surface of the Golgi. Catalyzes the transfer of glucose from UDP-glucose to ceramide to produce glucosylceramide/GlcCer (such as beta-D-glucosyl-(1<->1')-N-acylsphing-4-enine) (PubMed:18095347). Glucosylceramide is the core component of glycosphingolipids/GSLs, amphipathic molecules consisting of a ceramide lipid moiety embedded in the outer leaflet of the membrane, linked to one of hundreds of different externally oriented oligosaccharide structures. Glycosphingolipids are essential components of membrane microdomains that mediate membrane trafficking and signal transduction. They are implicated in many fundamental cellular processes, including growth, differentiation, migration, morphogenesis, cell-to-cell and cell-to-matrix interactions (PubMed:18095347). Glycosphingolipids are required for convergence extension movements during early development (PubMed:18095347). Catalyzes the synthesis of xylosylceramide/XylCer (such as beta-D-xylosyl-(1<->1')-N-acylsphing-4-enine) using UDP-Xyl as xylose donor (By similarity).
  Evidence for the pathway: experimental (PMID:18095347)
Member: Ceramide glucosyltransferase-B, gene ugcg-b, UniProt Q5U4S8, EC 2.4.1.80
  an N-acylsphing-4-enine + UDP-alpha-D-glucose => a beta-D-glucosyl-(1<->1')-N-acylsphing-4-enine + UDP + H(+) [RHEA:12088]
  UDP-alpha-D-xylose + an N-acylsphing-4-enine => a beta-D-xylosyl-(1<->1')-N-acylsphing-4-enine + UDP + H(+) [RHEA:70243]
  N-(9Z-octadecenoyl)-sphing-4-enine + UDP-alpha-D-xylose => beta-D-xylosyl-(1<->1')-N-(9Z-octadecenoyl)-sphing-4-enine + UDP + H(+) [RHEA:70247]
  Location: Golgi apparatus membrane; Multi-pass membrane protein
  Function: Participates in the initial step of the glucosylceramide-based glycosphingolipid/GSL synthetic pathway at the cytosolic surface of the Golgi. Catalyzes the transfer of glucose from UDP-glucose to ceramide to produce glucosylceramide/GlcCer (such as beta-D-glucosyl-(1<->1')-N-acylsphing-4-enine). Glucosylceramide is the core component of glycosphingolipids/GSLs, amphipathic molecules consisting of a ceramide lipid moiety embedded in the outer leaflet of the membrane, linked to one of hundreds of different externally oriented oligosaccharide structures. Glycosphingolipids are essential components of membrane microdomains that mediate membrane trafficking and signal transduction. They are implicated in many fundamental cellular processes, including growth, differentiation, migration, morphogenesis, cell-to-cell and cell-to-matrix interactions (By similarity). Catalyzes the synthesis of xylosylceramide/XylCer (such as beta-D-xylosyl-(1<->1')-N-acylsphing-4-enine) using UDP-Xyl as xylose donor (By similarity).
  Evidence for the pathway: by similarity
